Tivozanib
KEGG drug group DG01375

[Class]
Antineoplastic
DG01918  Tyrosine kinase inhibitor
DG01917  Receptor tyrosine kinase inhibitor
DG03203  VEGFR inhibitor
Metabolizing enzyme substrate
DG01633  CYP3A/CYP3A4 substrate
DG02913  CYP3A4 substrate

[Members]
D09683  Tivozanib (USAN/INN)
D10190  Tivozanib hydrochloride (USAN)  <US>

[Comment]
ATC code: L01EK03
